Automatic matches of the figure's words to Homo sapiens gene names (unchecked): SOD3, TNF, GPX4, LTB, CAT, TRADD, FADD, LTBR, IDH2, SIRT4, SIRT3, SIRT1, RELA, MT-CO2, MAF, RELB, MT3, SOD1, SOD2

Caption: Modulation of ROS through Nrf2 and NF-κB during aerobic exerciseROS are generated through oxidases such as NOX2, NOX4, XO, or ETC. In homeostasis, Nrf2 is anchored by Kelch-like ECH-associated protein 1 (Keap1), a substrate adaptor for the cullin 3-RING-box protein 1 ubiquitin ligase (Cul3) that induces Nrf2 to degradation by ubiquitination. The keap1 is a cysteine-rich protein, which can be oxidized by ROS, that changes its conformation and detaches Nrf2.,, The released Nrf2 heterodimerizes with musculoaponeurotic fibrosarcoma proteins (Maf proteins). They subsequently bind to the antioxidant response element (ARE) and finally activate the transcription of many antioxidants and detoxifying enzymes., NF-κB is activated primarily by two pathways. The canonical NF-κB pathway is triggered by stimulating pro-inflammatory receptors, such as the TNF receptor family, toll-like receptor family, and cytokine receptors for interleukins. Activating TNF receptors (TNFR) leads to the binding of TNFR1-associated death domain protein (TRADD), which will further recruit the Fas-associated death domain (FADD) and TNF receptor-associated factor 2 (TRAF2). TRAF2 forms a complex with receptor-interacting proteins (RIP1), leading to the activation of the NF-κB inhibitor (IκB) kinase (IKK) complex, which comprises two catalytic kinases, IKKα and IKKβ, and a regulatory subunit, IKKγ. p50 is initially inactive as a heterodimer with RelA by interacting with an inhibitory IκB protein. Phosphorylation of IκB on serines 32 and 36 by the activated IKK (primary IKKβ) targets it for ubiquitination. The ubiquitinated IκB is further degraded by proteosomes and disassociates the p50/RelA heterodimer, further translocating into the nucleus and binding to κB sites for specific gene transcription., In the noncanonical pathway, the TNF family cytokines, such as lymphotoxin-β (LTβ), activates the LTβ receptor (LTβR), which subsequently recruits TRAF2 and TRAF3, resulting in NF-κB-inducing kinase (NIK) activation. NIK subsequently activates IKKα, which leads to the phosphorylation of p100, resulting in its heterodimerization with RelB. The phosphorylated P100 facilitates its ubiquitination and is processed into a P52-RelB heterodimer, translocating to the nucleus for gene transcription.
Paper: Redox signaling and skeletal muscle adaptation during aerobic exercise. Yingsong Zhou, et al. iScience. 2024 May 17;27(5):109643. PMC11033207, F6
Pathway figure: Redox signaling and skeletal muscle adaptation during aerobic exercise
